Type: complex
Organism: Homo sapiens

Curated causal relations that act on it:
1. ASB2 (Ankyrin repeat and SOCS box protein 2) up-regulates the activity of [this complex] by binding.
  Evidence (PMID 19300455; Mus musculus, C2C12 cell): Here, we provide the first evidence that a novel ASB2 isoform, ASB2beta, is important for muscle differentiation. ASB2beta is expressed in muscle cells during embryogenesis and in adult tissues. ASB2beta is part of an active E3 ubiquitin ligase complex and targets the actin-binding protein filamin B (FLNb) for proteasomal degradation. Altogether, our results indicated that ASB2β can assemble with elongin B, elongin C, Cullin 5 and Rbx2 to reconstitute an active E3 ubiquitin ligase complex.ASB2β induces polyubiquitylation of FLNb.
2. RACK1 (Small ribosomal subunit protein RACK1) up-regulates the activity of [this complex] by binding.
  Evidence (PMID 19785988; Homo sapiens, HEK-293 cell): In this study, we reported that RACK1, the receptor for activated C-kinase 1, associated with the cytoplasmic tail of CLEC-2. Moreover, overexpression of RACK1 decreased the stability of CLEC-2 through promoting its ubiquitin-proteasome degradation, without impairing surface expression and downstream signaling of CLEC-2. Taken together, these results suggest RACK1 as a novel modulator of CLEC-2 expression.Previous reports indicated that RACK1 mediated ubiquitin–proteasome degradation of HIF-1a and BimEL by recruiting Elongin-C/B ubiquitin ligase complex
3. SOCS3 (Suppressor of cytokine signaling 3) up-regulates the quantity of [this complex] by binding.
  Evidence (PMID 17138568; Mus musculus, BA/F3 cell): SOCS proteins can act as E3 ligases by forming a complex with Elongin B/C and Cul5/Rbx1/2.SOCS3 targets Siglec 7 for degradation
4. SPSB2 (SPRY domain-containing SOCS box protein 2) up-regulates the activity of [this complex] by binding.
  Evidence (PMID 20603330; in vitro): We have identified SPRY domain-containing SOCS (suppressor of cytokine signaling) box protein 2 (SPSB2) as a novel negative regulator that recruits an E3 ubiquitin ligase complex to polyubiquitinate iNOS, resulting in its proteasomal degradation. A cell-free ubiquitination assay was established to demonstrate SPSB2-dependent ubiquitination of iNOS. LPS/IFN-γ–stimulated macrophage lysates from Spsb2−/− mice were used as a source of iNOS and incubated with ubiquitin and a trimeric SPSB2/elongin BC complex in the presence of E1 and E2 (UbcH5a) enzymes, Rbx2, and Cullin5 for various times.
5. UBE2D1 (Ubiquitin-conjugating enzyme E2 D1) up-regulates the activity of [this complex] by binding.
  Evidence (PMID 20603330; in vitro): We have identified SPRY domain-containing SOCS (suppressor of cytokine signaling) box protein 2 (SPSB2) as a novel negative regulator that recruits an E3 ubiquitin ligase complex to polyubiquitinate iNOS, resulting in its proteasomal degradation. A cell-free ubiquitination assay was established to demonstrate SPSB2-dependent ubiquitination of iNOS. LPS/IFN-γ–stimulated macrophage lysates from Spsb2−/− mice were used as a source of iNOS and incubated with ubiquitin and a trimeric SPSB2/elongin BC complex in the presence of E1 and E2 (UbcH5a) enzymes, Rbx2, and Cullin5 for various times.
6. CUL5 (Cullin-5) is a component of [this complex].
  Evidence (PMID 19300455; Mus musculus, C2C12 cell): Here, we provide the first evidence that a novel ASB2 isoform, ASB2beta, is important for muscle differentiation. ASB2beta is expressed in muscle cells during embryogenesis and in adult tissues. ASB2beta is part of an active E3 ubiquitin ligase complex and targets the actin-binding protein filamin B (FLNb) for proteasomal degradation. Altogether, our results indicated that ASB2β can assemble with elongin B, elongin C, Cullin 5 and Rbx2 to reconstitute an active E3 ubiquitin ligase complex.ASB2β induces polyubiquitylation of FLNb.
7. ELOB (Elongin-B) is a component of [this complex].
  Evidence (PMID 19300455; Mus musculus, C2C12 cell): Here, we provide the first evidence that a novel ASB2 isoform, ASB2beta, is important for muscle differentiation. ASB2beta is expressed in muscle cells during embryogenesis and in adult tissues. ASB2beta is part of an active E3 ubiquitin ligase complex and targets the actin-binding protein filamin B (FLNb) for proteasomal degradation. Altogether, our results indicated that ASB2β can assemble with elongin B, elongin C, Cullin 5 and Rbx2 to reconstitute an active E3 ubiquitin ligase complex.ASB2β induces polyubiquitylation of FLNb.
8. ELOC (Elongin-C) is a component of [this complex].
  Evidence (PMID 19300455; Mus musculus, C2C12 cell): Here, we provide the first evidence that a novel ASB2 isoform, ASB2beta, is important for muscle differentiation. ASB2beta is expressed in muscle cells during embryogenesis and in adult tissues. ASB2beta is part of an active E3 ubiquitin ligase complex and targets the actin-binding protein filamin B (FLNb) for proteasomal degradation. Altogether, our results indicated that ASB2β can assemble with elongin B, elongin C, Cullin 5 and Rbx2 to reconstitute an active E3 ubiquitin ligase complex.ASB2β induces polyubiquitylation of FLNb.
9. RNF7 (RING-box protein 2) is a component of [this complex].
  Evidence (PMID 19300455; Mus musculus, C2C12 cell): Here, we provide the first evidence that a novel ASB2 isoform, ASB2beta, is important for muscle differentiation. ASB2beta is expressed in muscle cells during embryogenesis and in adult tissues. ASB2beta is part of an active E3 ubiquitin ligase complex and targets the actin-binding protein filamin B (FLNb) for proteasomal degradation. Altogether, our results indicated that ASB2β can assemble with elongin B, elongin C, Cullin 5 and Rbx2 to reconstitute an active E3 ubiquitin ligase complex.ASB2β induces polyubiquitylation of FLNb.

Regulated entity: Elongin E3-Cul-5
Identifier: SIGNOR-C531
Members: ELOC, ELOB, CUL5, RNF7